Fam213b (Prostamide/prostaglandin F synthase, Q9DB60), Mus musculus

Lipid metabolism enzyme curated in SwissLipids (SLP:000001101). Curated reactions: 2.

- Prostaglandin H2 + [thioredoxin]-dithiol => Prostaglandin F2 + [thioredoxin]-disulfide [RHEA:28215]
- Prostamide F2alpha + [thioredoxin]-disulfide <= Prostaglandin H2-ethanolamine + [thioredoxin]-dithiol [RHEA:26375]